# Beta/delta-coat protein subcomplex

Organism: Oryctolagus cuniculus
Source: CORUM
Cell line: liver
Purification: coimmunoprecipitation; ion exchange chromatography
Reference: PMID 9482852

After dissociation/reassociation of the coatomer with DMMA the authors isolated a subcomplex of coatomer consisting of beta- and delta-COPs that is able to bind to Golgi membranes in an ARF1- and GTP-dependent manner. Since the proteins from rabbit were not available in the UniProt database at the time of annotation, the orthologous proteins from mouse were used.

Subunits (2):
- ARCN1 (archain 1 coat protein complex I subunit delta): Coatomer subunit delta
- COPB1 (coat protein complex I subunit beta 1): Coatomer subunit beta

Functions: protein transport; protein transporter activity; membrane budding; vesicle organization; transport vesicle; cytoplasm
